QDPR (Homo sapiens): relations recorded in Recon X
The pairs below are inferred automatically from reactions and complexes. Any citations are for those, not for the pair itself.

QDPR catalyses a step that follows the step catalysed by ABCD1 [PMID 14598172, 15263083, 16511074]; ACO2 [PMID 10419470, 15263083, 16511074, 17244191, 17244192]; ALDH1B1 [PMID 9866202, 10521434, 15263083, 16489927, 16511074]; ALDH2 [PMID 9866202, 10521434, 15263083, 16489927, 16511074]; ALDH3A2 [PMID 9866202, 10521434, 15263083, 16489927, 16511074]; ALDH7A1 [PMID 9866202, 10521434, 15263083, 16489927, 16511074]; ALDH9A1 [PMID 9866202, 10521434, 15263083, 16489927, 16511074]; AMT [PMID 15263083, 16511074]; BCKDHB [PMID 10727395]; DLD [PMID 15263083, 16511074]; GLDC [PMID 15263083, 16511074]; IDH2 [PMID 8187868, 12234803, 15263083, 16511074]; OGDH [PMID 3298976, 4074362, 10727395]; OGDHL [PMID 3298976, 4074362, 10727395]; PCBD1 [PMID 3033643, 7744010, 8262916, 8352282, 8444860, 10727395]; TMEM91 [PMID 10727395]; XDH [PMID 9866202, 10521434, 15263083, 16489927, 16511074, 18484410].
QDPR catalyses a step that precedes the step catalysed by ACO2 [PMID 10419470, 15263083, 16511074, 17244191, 17244192]; ALDH1B1 [PMID 9866202, 10521434, 15263083, 16489927, 16511074]; ALDH2 [PMID 9866202, 10521434, 15263083, 16489927, 16511074]; ALDH3A2 [PMID 9866202, 10521434, 15263083, 16489927, 16511074]; ALDH7A1 [PMID 9866202, 10521434, 15263083, 16489927, 16511074]; ALDH9A1 [PMID 9866202, 10521434, 15263083, 16489927, 16511074]; AMT [PMID 15263083, 16511074]; BCKDHB [PMID 10727395]; DLD [PMID 15263083, 16511074]; GLDC [PMID 15263083, 16511074]; IDH2 [PMID 8187868, 12234803, 15263083, 16511074]; IDH3A [PMID 10601238, 14555658, 15263083, 16511074]; IDH3B [PMID 10601238, 14555658, 15263083, 16511074]; IDH3G [PMID 10601238, 14555658, 15263083, 16511074]; OGDH [PMID 3298976, 4074362, 10727395]; OGDHL [PMID 3298976, 4074362, 10727395]; PAH [PMID 3033643, 3298976, 8262916, 8889590, 9450897, 9642259 and 2 more]; TMEM91 [PMID 10727395]; TPH1 [PMID 3033643, 7986090, 8262916, 10727395, 10872454, 12379098 and 1 more]; TPH2 [PMID 3033643, 8262916, 10727395, 10872454, 12379098, 12511643 and 1 more]; XDH [PMID 9866202, 10521434, 15263083, 16489927, 16511074, 18484410].
QDPR controls consumption of 6,7-dihydrobiopterin [PMID 3033643, 8262916, 10727395]; cis-aconitate(3-) [PMID 15263083, 16511074]; isocitrate(3-) [PMID 15263083, 16511074].
QDPR controls production of 5,6,7,8-tetrahydrobiopterin [PMID 3033643, 8262916, 10727395]; cis-aconitate(3-) [PMID 15263083, 16511074]; isocitrate(3-) [PMID 15263083, 16511074].